OPC4-CoA (Homo sapiens): relations recorded in HumanCyc
The pairs below are inferred automatically from reactions and complexes. Any citations are for those, not for the pair itself.

OPC4-CoA is used to produce coenzyme A(4-).
OPC4-CoA reacts with acetyl-CoA(4-).